Organism: Thermotoga sp. (strain RQ2)

Sub-pathway: CoA from (R)-pantothenate
Step 1 of 5: Type III pantothenate kinase, gene coaX (TRQ2_0044), UniProt B1LCE8, EC 2.7.1.33
  (R)-pantothenate + ATP = (R)-4'-phosphopantothenate + ADP + H(+) [RHEA:16373]
  Cofactors: NH4(+), K(+)
  Location: Cytoplasm
  Evidence for the pathway: by sequence model
Step 4 of 5: Phosphopantetheine adenylyltransferase, gene coaD (TRQ2_0186), UniProt B1L7W5, EC 2.7.7.3
  (R)-4'-phosphopantetheine + ATP + H(+) = 3'-dephospho-CoA + diphosphate [RHEA:19801]
  Cofactors: Mg(2+)
  Location: Cytoplasm
  Function: Reversibly transfers an adenylyl group from ATP to 4'-phosphopantetheine, yielding dephospho-CoA (dPCoA) and pyrophosphate.
  Evidence for the pathway: by sequence model

Pathway: coenzyme A biosynthesis (cofactor biosynthesis) in Thermotoga sp. (strain RQ2).
